Curated chemical-gene interactions, Comparative Toxicogenomics Database
Organism: Homo sapiens

The compound results in decreased activity of protein:
- ACHE (PMID 26210933)
- CYP2E1 (PMID 19539805)

The compound results in increased activity of protein:
- ACHE, BCHE (PMID 27358236)

The compound binds to protein:
- ACHE (PMID 20412789)

Interactions in context:
- ACHE protein mutant form promotes the reaction [the compound results in decreased susceptibility to VX-agent] (PMID 27083141)
- the compound affects the reaction [cyclohexyl methylphosphonofluoridate results in decreased activity of ACHE protein] (PMID 25451328)
- the compound affects the reaction [Paraoxon results in decreased activity of ACHE protein] (PMID 17370251)
- the compound affects the reaction [Sarin results in decreased activity of ACHE protein] (PMID 25451328)
- the compound affects the reaction [S-(N,N-diethylaminoethyl) isobutyl methylphosphothiolate results in decreased activity of ACHE protein] (PMID 25451328)
- the compound affects the reaction [VX-agent results in decreased activity of ACHE protein] (PMID 25451328, 38446233)
- the compound binds to and results in decreased activity of ACHE protein (PMID 20417629, 27693733)
- the compound binds to [Sarin binds to ACHE protein] (PMID 33538594)
- the compound binds to [Soman binds to ACHE protein] (PMID 33538594)
- the compound binds to [tabun binds to ACHE protein] (PMID 33538594)
- [the compound co-treated with Obidoxime Chloride] affects the reaction [tabun results in decreased activity of ACHE protein] (PMID 27153754)
- the compound inhibits the reaction [Chlorfenvinphos results in decreased activity of ACHE protein] (PMID 8783813)
- the compound inhibits the reaction [cyclohexyl methylphosphonofluoridate analog results in decreased activity of ACHE protein] (PMID 22982773)
- the compound inhibits the reaction [cyclohexyl methylphosphonofluoridate results in decreased activity of ACHE protein] (PMID 17370251, 20433814, 21930118)
- the compound inhibits the reaction [Dichlorvos results in decreased activity of ACHE protein] (PMID 8783813)
- the compound inhibits the reaction [dicrotophos results in decreased activity of ACHE protein] (PMID 8783813)
- the compound inhibits the reaction [dimethoxon results in decreased activity of ACHE protein] (PMID 8783813)
- the compound inhibits the reaction [heptenophos results in decreased activity of ACHE protein] (PMID 8783813)
- the compound inhibits the reaction [leptophos oxon results in decreased activity of ACHE protein] (PMID 21673941)
- the compound inhibits the reaction [malaoxon results in decreased activity of ACHE protein] (PMID 8783813)
- the compound inhibits the reaction [methamidophos results in decreased activity of ACHE protein] (PMID 18804659, 21673941, 22982773)
- the compound inhibits the reaction [methyl demeton results in decreased activity of ACHE protein] (PMID 8783813)
- the compound inhibits the reaction [methylparaoxon results in decreased activity of ACHE protein] (PMID 22982773)
- the compound inhibits the reaction [Mevinphos results in decreased activity of ACHE protein] (PMID 8783813)
- the compound inhibits the reaction [Monocrotophos results in decreased activity of ACHE protein] (PMID 8783813)
- the compound inhibits the reaction [Organophosphorus Compounds results in decreased activity of ACHE protein] (PMID 20096273)
- the compound inhibits the reaction [Paraoxon results in decreased activity of ACHE protein] (PMID 20971170, 22230262, 26210933)
- the compound inhibits the reaction [Phosphamidon results in decreased activity of ACHE protein] (PMID 8783813)
- the compound inhibits the reaction [Sarin analog results in decreased activity of ACHE protein] (PMID 19429253, 20105433, 22982773)
- the compound inhibits the reaction [Sarin metabolite results in decreased activity of ACHE protein] (PMID 22982773)
- the compound inhibits the reaction [Sarin results in decreased activity of ACHE protein] (PMID 17370251, 20433814, 20669006)
- the compound inhibits the reaction [S-(N,N-diethylaminoethyl) isobutyl methylphosphothiolate results in decreased activity of ACHE protein] (PMID 18555982, 20433814, 38763347)
- the compound inhibits the reaction [Soman results in decreased activity of ACHE protein] (PMID 18555982, 28993240)
- the compound inhibits the reaction [tabun analog results in decreased activity of ACHE protein] (PMID 22982773)
- the compound inhibits the reaction [tabun results in decreased activity of ACHE protein] (PMID 20433814)
- the compound inhibits the reaction [Trichlorfon results in decreased activity of ACHE protein] (PMID 8783813)
- the compound inhibits the reaction [VX-agent results in decreased activity of ACHE protein] (PMID 17370251, 20433814, 20669006)
- the compound promotes the reaction [methylphosphonic difluoride results in decreased activity of ACHE protein] (PMID 25240274)
- Donepezil inhibits the reaction [the compound inhibits the reaction [Sarin results in decreased activity of ACHE protein]] (PMID 25522658)
- Edrophonium inhibits the reaction [the compound inhibits the reaction [cyclohexyl methylphosphonofluoridate results in decreased activity of ACHE protein]] (PMID 25522658)
- Edrophonium inhibits the reaction [the compound inhibits the reaction [Sarin results in decreased activity of ACHE protein]] (PMID 25522658)
- Galantamine inhibits the reaction [the compound inhibits the reaction [Sarin results in decreased activity of ACHE protein]] (PMID 25522658)
- Imipramine inhibits the reaction [the compound inhibits the reaction [cyclohexyl methylphosphonofluoridate results in decreased activity of ACHE protein]] (PMID 25522658)
- Imipramine inhibits the reaction [the compound inhibits the reaction [Sarin results in decreased activity of ACHE protein]] (PMID 25522658)
- [Obidoxime Chloride co-treated with the compound] inhibits the reaction [cyclohexyl methylphosphonofluoridate results in decreased activity of ACHE protein] (PMID 27153754)
- [Obidoxime Chloride co-treated with the compound] inhibits the reaction [Sarin results in decreased activity of ACHE protein] (PMID 27153754)
- the compound affects the reaction [Sarin results in decreased activity of BCHE protein] (PMID 38446233)
- the compound affects the reaction [VX-agent results in decreased activity of BCHE protein] (PMID 38446233)
- the compound binds to and results in decreased activity of BCHE protein (PMID 27693733)
- the compound inhibits the reaction [Paraoxon results in decreased activity of BCHE protein] (PMID 27693733)
- the compound inhibits the reaction [Sarin results in decreased activity of BCHE protein] (PMID 30763608)
- the compound inhibits the reaction [tabun results in decreased activity of BCHE protein] (PMID 27693733)
- the compound inhibits the reaction [Trichlorfon results in decreased activity of BCHE protein] (PMID 18825528)
- the compound inhibits the reaction [VX-agent results in decreased activity of BCHE protein] (PMID 27358236, 27693733)
- [BCHE protein co-treated with the compound co-treated with pro-diazepam co-treated with Atropine] results in decreased susceptibility to VX-agent (PMID 22981459)

Effects on cell and tissue processes:
- the compound results in increased apoptotic process, in Hep G2 Cells (PMID 30682493)
- the compound inhibits the reaction [Sarin results in decreased cholinesterase activity], in Intestine, Small (PMID 30763608)
- the compound inhibits the reaction [[Sarin results in decreased cholinesterase activity] which results in decreased activity of ACHE protein], in Intestine, Small (PMID 30763608)
- the compound inhibits the reaction [[Sarin results in decreased cholinesterase activity] which results in decreased activity of BCHE protein], in Intestine, Small (PMID 30763608)
- the compound results in increased lipid catabolic process, in Hep G2 Cells, Intracellular Space (PMID 30682493)
- [the compound results in increased activity of ACHE protein] which results in increased organophosphate catabolic process, in Blood (PMID 27358236)
- [[the compound results in increased activity of ACHE protein] which results in increased organophosphate catabolic process] which results in decreased abundance of VX-agent, in Blood (PMID 27358236)
- [the compound results in increased activity of BCHE protein] which results in increased organophosphate catabolic process, in Blood (PMID 27358236)
- [[the compound results in increased activity of BCHE protein] which results in increased organophosphate catabolic process] which results in decreased abundance of VX-agent, in Blood (PMID 27358236)
- the compound inhibits the reaction [Adenosine Diphosphate results in increased platelet aggregation], in Plasma (PMID 16307468)
- the compound inhibits the reaction [Arachidonic Acid results in increased platelet aggregation], in Plasma (PMID 16307468)
- the compound inhibits the reaction [Sarin results in increased smooth muscle contraction], in Intestine, Small (PMID 30763608)

Compound: asoxime chloride (MeSH C022870)
